THRAP3
Organism: Homo sapiens
Protein name: Thyroid hormone receptor-associated protein 3

Ligands in cell-cell communication lists:
- F2 (Prothrombin): listed by Qiao 2014
- GMFB (Glia maturation factor beta): listed by Qiao 2014
- PF4V1 (Platelet factor 4 variant): listed by Qiao 2014
- PPBP (Platelet basic protein): listed by Qiao 2014
- TTR (Transthyretin): listed by Qiao 2014